Reaction: formamide + L-glutamate = N-Formimino-L-glutamate + H2O
Not balanced or not checked.
Compounds:
- formamide (MNXM1231; chebi:16397), CH3NO, charge 0, SMILES [H]C(=O)N([H])[H]
- L-glutamate (MNXM741173; chebi:29985), C5H8NO4, charge -1, SMILES [NH3+][C@@H](CCC(=O)[O-])C(=O)[O-]
- N-Formimino-L-glutamate (MNXM148372; biggM:nflgln)
- H2O (WATER; mnx:WATER), H2O, charge 0, SMILES [H]O[H]

The same reaction in each source database:
- BiGG: L-Glutamate + Formamide = H2O H2O + N-Formimino-L-glutamate

Names: N Formimino L glutamate formiminohydrolase

Source identifiers: BiGG NFLGLNH
MetaNetX MNXR101943
